superpathway of acetate utilization and formation (ACETATEUTIL-PWY)

Organism: Pseudomonas aeruginosa PAO1
Source: PAMDB

Proteins
Acetyl-coenzyme A synthetase (acs, PA0887); acetyl-coenzyme A synthetase acetate-CoA ligase (acsB, PA4733); Acetate kinase (ackA, PA0836); probable acetyl-coa synthetase (PA3568)

Metabolites
ATP; AMP; ADP; phosphate; coenzyme A; diphosphate; acetate; acetyl-CoA; acetyl phosphate

Reactions of these enzymes among the pathway's metabolites
1. acetate + ATP + coenzyme A => acetyl-CoA + AMP + diphosphate; enzyme: acetyl-coenzyme A synthetase acetate-CoA ligase (acsB), probable acetyl-coa synthetase (PA3568)